microRNA: hsa-miR-554
Species: Homo sapiens
Database: miRTarBase
Content: experimentally tested microRNA to target interactions; genes are those of the organism named

Weak evidence from HITS-CLIP, PMID 19536157 (3):
ALDOA, FBXL20, TEX56P

Weak evidence from HITS-CLIP, PMID 23313552 (1):
OR51E2

Weak evidence from HITS-CLIP, PMID 23824327 (4):
DNPEP, DYRK4, MARVELD1, PTGFRN

Weak evidence from PAR-CLIP, PMID 22012620 (5):
- DDX6 (DEAD-box helicase 6)
- NONO (non-POU domain containing octamer binding)
- PRLR (prolactin receptor)
- TBL1XR1 (TBL1X/Y related 1)
- TNFRSF13C (TNF receptor superfamily member 13C)

Weak evidence from PAR-CLIP, PMID 22291592 (1):
- STRN (striatin)

Weak evidence from PAR-CLIP, PMID 23446348 (4):
BTRC, INCENP, KLHL15, PEX13

Weak evidence from PAR-CLIP, PMID 23592263 (1):
- EIF1 (eukaryotic translation initiation factor 1)

Weak evidence from PAR-CLIP, PMID 24398324 (1):
- CTC1 (CST telomere replication complex component 1)

Weak evidence from PAR-CLIP, PMID 26701625 (1):
- MAOB (monoamine oxidase B)

Weak evidence from PAR-CLIP, PMID 27292025 (1):
WDR91
